AIM23 (SGD:S000003667)
GO-CAM causal activity model. Organism: Saccharomyces cerevisiae S288C.

Annotated activities:
- AIM23 has mitochondrial ribosome binding [direct assay: PMID 30927524]
- AIM23 acts in mitochondrial translational initiation [genetic interaction: PMID 23954798]
- AIM23 has translation initiation factor activity [sequence similarity: PMID 22457064]
Other statements:
- AIM23 (located in mitochondrion) [high throughput direct assay: PMID 24769239]